Valine, Leucine, and Isoleucine Metabolism in Shigella sonnei Ss046
Subsystem of iSSON_1240, a genome-scale metabolic model of Shigella sonnei Ss046. It holds 15 reactions and 14 genes.

- H+ + 2 Pyruvate → (S)-2-Acetolactate + CO2 in the cytosol. Acetolactate synthase (EC 2.2.1.6), encoded by (ilvN [SSON_3624] and ilvB [SSON_3625]) or (ilvI [SSON_0084] and ilvH [SSON_0085]).
- (R)-2,3-Dihydroxy-3-methylbutanoate + NADP+ ⇌ (S)-2-Acetolactate + H+ + NADPH in the cytosol. Ketol-acid reductoisomerase (2,3-dihydroxy-3-methylbutanoate) (EC 1.1.1.86, 1.1.1.383), encoded by ilvC [SSON_3945].
- (R)-2,3-Dihydroxy-3-methylbutanoate → 3-Methyl-2-oxobutanoate + H2O in the cytosol. Dihydroxy-acid dehydratase (2,3-dihydroxy-3-methylbutanoate) (EC 4.2.1.9), encoded by ilvD [SSON_3942].
- 3-Methyl-2-oxobutanoate + Acetyl-CoA + H2O → 3-Carboxy-3-hydroxy-4-methylpentanoate + CoA + H+ in the cytosol. 2-isopropylmalate synthase (EC 2.3.3.13), encoded by leuA [SSON_0081].
- 2-Isopropylmaleate + H2O ⇌ 3-Carboxy-3-hydroxy-4-methylpentanoate in the cytosol. 2-isopropylmalate hydratase (EC 4.2.1.33), encoded by leuD [SSON_0078] and leuC [SSON_0079].
- 2-Oxoglutarate + L-Valine ⇌ 3-Methyl-2-oxobutanoate + L-Glutamate in the cytosol. Valine transaminase (EC 2.6.1.42, 2.6.1.6), encoded by ilvE [SSON_3941].
- 2-Oxoglutarate + L-Isoleucine ⇌ (S)-3-Methyl-2-oxopentanoate + L-Glutamate in the cytosol. Isoleucine transaminase (EC 2.6.1.42), encoded by ilvE [SSON_3941].
- 4-Methyl-2-oxopentanoate + L-Glutamate → 2-Oxoglutarate + L-Leucine in the cytosol. Leucine transaminase (irreversible) (EC 2.6.1.42, 2.6.1.6, 2.6.1.67), encoded by ilvE [SSON_3941] or tyrB [SSON_4234].
- 3-Carboxy-2-hydroxy-4-methylpentanoate + NAD+ → 3-Carboxy-4-methyl-2-oxopentanoate + H+ + NADH in the cytosol. 3-isopropylmalate dehydrogenase (EC 1.1.1.85), encoded by leuB [SSON_0080].
- 3-Carboxy-4-methyl-2-oxopentanoate + H+ → 4-Methyl-2-oxopentanoate + CO2 in the cytosol. 2-Oxo-4-methyl-3-carboxypentanoate decarboxylation (EC 1.1.1.85), spontaneous (no gene).
- 3-Carboxy-2-hydroxy-4-methylpentanoate ⇌ 2-Isopropylmaleate + H2O in the cytosol. 3-isopropylmalate dehydratase (EC 4.2.1.33), encoded by leuD [SSON_0078] and leuC [SSON_0079].
- L-Threonine → 2-Oxobutanoate + Ammonium in the cytosol. L-threonine deaminase (EC 4.3.1.19), encoded by tdcB [SSON_3274] or ilvA [SSON_3943].
- 2-Oxobutanoate + H+ + Pyruvate → (S)-2-Aceto-2-hydroxybutanoate + CO2 in the cytosol. 2-aceto-2-hydroxybutanoate synthase (EC 2.2.1.6), encoded by (ilvN [SSON_3624] and ilvB [SSON_3625]) or (ilvI [SSON_0084] and ilvH [SSON_0085]).
- (S)-2-Aceto-2-hydroxybutanoate + H+ + NADPH ⇌ (R)-2,3-Dihydroxy-3-methylpentanoate + NADP+ in the cytosol. Ketol-acid reductoisomerase (2-Acetolactate) (EC 1.1.1.86), encoded by ilvC [SSON_3945].
- (R)-2,3-Dihydroxy-3-methylpentanoate → (S)-3-Methyl-2-oxopentanoate + H2O in the cytosol. Dihydroxy-acid dehydratase (2,3-dihydroxy-3-methylpentanoate) (EC 4.2.1.9), encoded by ilvD [SSON_3942].